gamma-tomatine (cpd34258) in ModelSEED biochemistry

formula C39H66NO12, charge 1, mass 739.942; SMILES C[C@H]1CC[C@]2([NH2+]C1)O[C@H]1C[C@H]3[C@@H]4CC[C@H]5C[C@@H](O[C@@H]6O[C@H](CO)[C@H](O[C@@H]7O[C@H](CO)[C@@H](O)[C@H](O)[C@H]7O)[C@H](O)[C@H]6O)CC[C@]5(C)[C@H]4CC[C@]3(C)[C@H]1[C@@H]2C; InChIKey KNFKROLCBJOHLX-LGOSNWDOSA-O

MetaCyc CPD-18640

Formed in:
- UDP-glucose + tomatidine galactoside <=> UDP + H+ + gamma-tomatine (rxn57120)
- H2O + beta1-tomatine <=> beta-D-Glucose + gamma-tomatine (rxn57270)
Consumed in:
- H2O + gamma-tomatine <=> beta-D-Glucose + tomatidine galactoside (rxn58987)
- UDP-glucose + gamma-tomatine <=> UDP + H+ + beta1-tomatine (rxn59918)